Cell Signaling Pathways and Non-Coding RNAs by Baicalein in Different Cancers
Regulation of Cell Signaling Pathways and Non-Coding RNAs by Baicalein in Different Cancers. Ammad Ahmad Farooqi, et al. Int J Mol Sci. 2022 Aug;23(15):8377. PMC9368823, F1

(A) Diagrammatic representation of WNT/β-catenin pathway. APC and axin recruited β-catenin, and after sequential phosphorylations of specified amino acid residues in amino-terminal region, β-catenin is poly-ubiquitinated by β-TrCP and tagged for degradation by the proteasomal machinery. (B,C) β-catenin transcriptionally repressed FOXA2. FOXA2 stimulated the expression of lncRNA-NEF. LncRNA-NEF interacted physically with β-catenin and increased the binding of GSK3β with β-catenin and facilitated phosphorylation and degradation of β-catenin by proteasomal machinery. (D) Baicalein also promoted GSK-3β-mediated phosphorylation of β-catenin and subsequent degradation. (E) SNHG1 antagonized miR-3127-5p-mediated targeting of FZD4.

Candidate Homo sapiens genes, from OCR of the figure and alias matching: LRP6, LRP5, SNHG1, FZD4, CTNNB1, TCF4, APC, FOXA2, GSK3B
